Regulon: RutR regulon
Organism: Burkholderia phymatum STM815
Source: RegPrecise 3
Regulator type: Transcription factor
Regulation mode: repressor (activator)
Size: 6 genes in 2 operons
Method: comparative genomics reconstruction; positions are relative to the first gene's start codon
Biological process: Pyrimidine utilization
Effector: Uracil
Regulator family: TetR
Regulator locus tag: Bphy_1537
Regulog: RutR - Burkholderia

Regulated operons:
Operon pydC-pydX-pydA-pydP-pydB
  Site: ACCTGTCCATTCGGACAGGA at -200 (score 6.5)
  pydC (Bphy_1536): Beta-ureidopropionase (EC 3.5.1.6)
  pydX (Bphy_1535): Pyridine nucleotide-disulphide oxidoreductase associated with reductive pyrimidine catabolism
  pydA (Bphy_1534): Dihydropyrimidine dehydrogenase [NADP+] (EC 1.3.1.2); Dihydroorotate dehydrogenase (EC 1.3.3.1)
  pydP (Bphy_1533): Pyrimidine permease in reductive pathway
  pydB (Bphy_1532): Dihydropyrimidinase (EC 3.5.2.2)
Operon rutR
  Site: TCCTGTCCGAATGGACAGGT at -216 (score 6.9)
  rutR (Bphy_1537): Transcriptional regulator RutR of pyrimidine catabolism, TetR family
